Reaction: 1,2-Diacyl-sn-glycerol(16:1(9Z)/20:5(5Z,8Z,11Z,14Z,17Z)) (MNXM1091529) + (9Z)-octadecenoyl-CoA (MNXM1364155) = Triacylglycerol (16:1(9Z)/20:5(5Z,8Z,11Z,14Z,17Z)/18:1(9Z)) (MNXM1094206) + CoA (MNXM727276)
Not balanced or not checked.
Compounds:
- 1,2-Diacyl-sn-glycerol(16:1(9Z)/20:5(5Z,8Z,11Z,14Z,17Z)) (MNXM1091529; biggM:12dgr1619Z205n3)
- (9Z)-octadecenoyl-CoA (MNXM1364155; chebi:57387), C39H64N7O17P3S, charge -4, SMILES CCCCCCCC/C=C\CCCCCCCC(=O)SCCNC(=O)CCNC(=O)[C@H](O)C(C)(C)COP(=O)([O-])OP(=O)([O-])OC[C@H]1O[C@@H](N2C=NC3=C2N=CN=C3N)[C@H](O)[C@@H]1OP(=O)([O-])[O-]
- Triacylglycerol (16:1(9Z)/20:5(5Z,8Z,11Z,14Z,17Z)/18:1(9Z)) (MNXM1094206; biggM:tag1619Z205n31819Z)
- CoA (MNXM727276; chebi:57287), C21H32N7O16P3S, charge -4, SMILES CC(C)(COP(=O)([O-])OP(=O)([O-])OC[C@H]1O[C@@H](N2C=NC3=C2N=CN=C3N)[C@H](O)[C@@H]1OP(=O)([O-])[O-])[C@@H](O)C(=O)NCCC(=O)NCCS

The same reaction in each source database:
- BiGG: Coenzyme A + Triacylglycerol (16:1(9Z)/20:5(5Z,8Z,11Z,14Z,17Z)/18:1(9Z)) = Octadecenoyl-CoA (n-C18:1CoA) + 1,2-Diacyl-sn-glycerol(16:1(9Z)/20:5(5Z,8Z,11Z,14Z,17Z))

Names: Acyl-CoA: diacylglycerol acyltransferase (16:1(9Z)/20:5(5Z,8Z,11Z,14Z,17Z)/18:1(9Z))

Source identifiers: BiGG ACOADAGAT_HDE_EPA_OLE_c
MetaNetX MNXR154278
